APEX1: innate immunity interactions
Curated in InnateDB. Organism: Homo sapiens.

- APEX1 interacts with GZMA (physical association). coimmunoprecipitation, lymphocyte, chronic myeloid leukemia cell, PMID 12524539
- APEX1 interacts with MIR125B2 (physical association; MIR125B2 dna). chromatin immunoprecipitation assay, epithelial cell, prostate cancer cell line, PMID 25728837
- APEX1 interacts with MIR133B (physical association; MIR133B dna). chromatin immunoprecipitation assay, epithelial cell, prostate cancer cell line, PMID 25728837
- APEX1 interacts with STAT3 (physical association). coimmunoprecipitation, epithelial cell, pancreatic ductal carcinoma cell, PMID 15735682; affinity chromatography technology, PMID 15735682
- APEX1 physically interacts with ALOX5 (physical interaction; ALOX5 dna). electrophoretic mobility shift assay, epithelial cell, prostate cancer cell line, PMID 17018618
- APEX1 physically interacts with TRAF2 (physical interaction). pull down, kidney cell line, PMID 17599408; coimmunoprecipitation, lymphocyte, Burkitt lymphoma cell line, PMID 17599408
- Cleavage reaction involving APEX1 and GZMA (protein cleavage; GZMA as enzyme, APEX1 as enzyme target). protease assay, PMID 12524539
- Phosphorylation of APEX1 by SRPK1 (phosphorylation reaction; SRPK1 as enzyme, APEX1 as enzyme target). protein kinase assay, PMID 23602568